A pathway in Homo sapiens.

How the pathway is wired:
- (SDHD, SDHC) leads to SDHD:SDHB:SDHC:SDHA complex
- (SDHB, SDHAF1) leads to (SDHB, SDHAF3, SDHAF1) (promoted by SDHAF3)
- (SDHB, SDHAF3, SDHAF1) leads to (SDHB, SDHAF3, SDHAF1, SDHA)
- (SDHB, SDHAF3, SDHAF1, SDHA) leads to SDHD:SDHB:SDHC:SDHA complex
- FAD leads to (SDHAF2, SDHA)
- (SDHAF2, SDHA) leads to (SDHAF4, SDHA) + SDHAF2 (promoted by SDHAF4)
- (SDHAF4, SDHA) leads to (SDHB, SDHAF3, SDHAF1, SDHA) + SDHAF4

Also drawn, without a connecting line: SDHAF1

Members (8): SDHD, SDHAF2, SDHB, SDHA, SDHC, SDHAF1, SDHAF3, SDHAF4

Compounds: FAD (CHEBI:16238)

This is the pathway: Mitochondrial complex II assembly
Homo sapiens pathway, WikiPathways WP4920
Classified as: oxidative phosphorylation pathway; electron transport chain pathway

Complex II or succinate dehydrogenase (quinone) is shared between the TCA cycle and the ETC. It has no proton pumping activity. It is composed of four  subunits encoded by nDNA. Two subunits are hydrophillic, SDHA and SDHB, and two subunits are hydrophobic: SDHC and SDHD. Complex II assembly occurs through the independent maturation of these subunits mediated by subunit-specific chaperones.

Diagram labels: Complex II; IMS; Matrix
References:
- Signes A et al. (2018) Assembly of mammalian oxidative phosphorylation complexes I-V and supercomplexes. Essays Biochem. PMID 30030361